L-aspartate + O2 + H2O = oxaloacetate + H2O2 + NH4(+)
Rhea reaction RHEA:19025

Left side:
- L-aspartate [L-aspartate(1−)]: CHEBI:29991; formula C4H6NO4, charge -1; SMILES [NH3+][C@@H](CC(=O)[O-])C(=O)[O-]
- O2 [dioxygen]: CHEBI:15379; formula O2, charge 0; SMILES O=O
- H2O [water]: CHEBI:15377; formula H2O, charge 0; SMILES O
Right side:
- oxaloacetate [oxaloacetate(2−)]: CHEBI:16452; formula C4H2O5, charge -2; SMILES O=C([O-])CC(=O)C(=O)[O-]
- H2O2 [hydrogen peroxide]: CHEBI:16240; formula H2O2, charge 0; SMILES OO
- NH4(+) [ammonium]: CHEBI:28938; formula H4N, charge 1; SMILES [NH4+]
Reaction SMILES (left to right): [NH3+][C@@H](CC(=O)[O-])C(=O)[O-].O=O.[H]O[H]>>O=C([O-])CC(=O)C(=O)[O-].[H]OO[H].[H][N+]([H])([H])[H]
Status: approved, chemically balanced.
Gene Ontology function: GO:0001716 L-amino-acid oxidase activity
Cross-references: KEGG R00357
Specific form of: an L-alpha-amino acid + O2 + H2O = a 2-oxocarboxylate + H2O2 + NH4(+) (RHEA:13781)

Enzymes curated in Swiss-Prot (3 proteins, 3 organisms):
- Bungarus fasciatus (Banded krait) (Pseudoboa fasciata): L-amino-acid oxidase (A8QL52; experimental; PMID:19393676)
- Calloselasma rhodostoma (Malayan pit viper) (Agkistrodon rhodostoma): L-amino-acid oxidase (P81382; experimental; PMID:8080286)
- Daboia siamensis (Eastern Russel's viper) (Daboia russelii siamensis): L-amino-acid oxidase (Q4F867; experimental; PMID:19523971)

Literature: PMID:24738050
